Pathway figure: CircRNA regulates EMT and cancer progression
Paper: The emerging roles and functions of circular RNAs and their generation. Chun-Ying Yu, et al. J Biomed Sci. 2019;26:29. PMC6485060, F3
Text mining of the figure suggests these Homo sapiens genes: SNAI2, SNAI1, TGFB2, TGFB3, TGFB1, TRIM33, SNAI3, TRAF4

Caption: CircRNA regulates EMT and cancer progression. CircRNA regulates EMT and cancer progression through multiple factors, including TRAF4, TRIM33, SNAI, FOXC1, FOXF1, FOXK1, FOXO3 and FOXP1 in TGF- β pathway. CircRNAs promote or inhibit EMT are labeled by black and red, respectively
